Organism: Teredinibacter turnerae T7901
Source: RegPrecise 3
Regulator type: RNA regulatory element
Size: 9 genes in 3 operons
Method: comparative genomics reconstruction; positions are relative to the first gene's start codon

Regulated operons:
Operon omp_thi-HCH_01843-pnuT-thiK
  Element: GCTGTCCTTAGGGGT... at -176 (score 72)
  omp_thi (TERTU_1246): Predicted thiamin-specific outer membrane transporter, TonB-dependent
  HCH_01843 (TERTU_1247): hypothetical protein
  pnuT (TERTU_1248): Predicted thiamin transporter PnuT
  thiK (TERTU_1249): Predicted thiamine kinase, aminoglycoside phosphotransferase family
Operon thiO-thiS-thiG
  Element: AATGACTGTCGGGGT... at -88 (score 52.5)
  thiO (TERTU_2621): Glycine oxidase ThiO (EC 1.4.3.19)
  thiS (TERTU_2622): Sulfur carrier protein ThiS
  thiG (TERTU_2623): Thiazole biosynthesis protein ThiG
Operon thiD-thiC
  Element: TTAACACTTGTCGGG... at -126 (score 69.8)
  thiD (TERTU_3925): Phosphomethylpyrimidine kinase (EC 2.7.4.7)
  thiC (TERTU_3924): Thiamin biosynthesis protein ThiC

Regulon: TPP regulon
Biological process: Thiamine biosynthesis
Effector: Thiamine pyrophosphate
Regulator family: RF00059
Regulog: TPP - Oceanospirillales/Alteromonadales
